Relations of Homo sapiens SERPINF1 in PhosphoSitePlus, through Pathway Commons

SERPINF1 has its phosphorylation controlled by CSNK2A1 [PMID 15374885, 21059648]; PRKACA [PMID 15374885, 21059648].